EC 2.3.1.74: naringenin-chalcone synthase (BRENDA) (part 1 of 6)
Reaction: 3 malonyl-CoA + 4-Coumaroyl-CoA = 4 CoA + naringenin chalcone + 3 CO2
Class: Transferases > Acyltransferases > Transferring groups other than aminoacyl groups
Synonyms: 6'-deoxychalcone synthase, chalcone synthase, chalcone synthase 6, chalcone synthase 7, chalcone synthase C2-Idf-I, chalcone synthase C2-Idf-II, chalcone synthetase, CHS, Chs1, CHS3, CHS4, CHS5, CHS6, CHS7, CHS_H1, Cs-COR126, DOCS, EC 2.3.1.120, flavanone synthase, flavanone synthetase, GmIRCHS, More, naringenin-chalcone synthase 6, Q7Y1X9 {SwissProt}, Q7Y1Y0 {SwissProt}, RiPKS4, RiPKS5, synthase, flavanone
BRENDA pathways: acetyl CoA biosynthesis; benzoyl-CoA degradation
KEGG pathways: Biosynthesis of secondary metabolites; Flavonoid biosynthesis; Propanoate metabolism; beta-Alanine metabolism
MetaCyc pathways: 6-methoxymellein biosynthesis; aromatic polyketides biosynthesis; calystegine biosynthesis; curacin A biosynthesis; flavonoid biosynthesis; flavonoid biosynthesis (in equisetum); flavonoid di-C-glucosylation; hyperxanthone E biosynthesis; naringenin biosynthesis (engineered); phloridzin biosynthesis; tetracenomycin C biosynthesis; tetrahydroxyxanthone biosynthesis (from benzoate); tropane alkaloids biosynthesis; xanthohumol biosynthesis

Protein:
- Glycyrrhiza echinata, Arabidopsis thaliana, Ruta graveolens, Glycine max, Sinapis alba, Daucus carota, Phaseolus vulgaris, Cosmos sulphureus, Xanthisma gracile, Petroselinum crispum, Secale cereale, Silene sp., Verbena sp., Pueraria montana var. lobata, Hypericum androsaemum, Scutellaria baicalensis, Petunia x hybrida, Glycyrrhiza glabra, Humulus lupulus, Zea mays, Fragaria x ananassa, Camellia sinensis, Vaccinium myrtillus, Brassica rapa subsp. chinensis, Antirrhinum majus, Juglans regia, Gossypium hirsutum, Hypericum perforatum, Syringa oblata, Zingiber officinale, Grewia asiatica, Boesenbergia rotunda [Ayabe 1988, Cain 1997, Lukacin 2001, Welle 1988, Schröder 1990, Lanz 1991, Welle 1987, Hinderer 1985, Whitehead 1983, Sutfeld 1981, Saleh 1978, Martin 1993, Suh 2000, Yamaguchi 1999, Liu 2003, Abe 2003, Chen 2004, Miyahisa 2006, Novak 2006, Della Vedova 2005, Lunkenbein 2006, Abe 2006, Wang 2009, Jaakola 2008, Jiang 2008]
- further papers [Hatayama 2010, Cheniany 2012, Lei 2018, Belkheir 2016, Wang 2017, Han 2016, Waki 2020, Girija 2017, Wani 2017, Sanmugavelan 2018]
- AB 136, Rio Tibagi, Carioca and Macanudo; Phaseolus vulgaris [Campos 2003]
- Cabernet Sauvignon; Vitis vinifera [Wang 2016]
- Scots pine; Pinus sylvestris [Martin 1993]
- alfalfa; Medicago sativa [Jez 2000]
- barley, inoculated with fungus blumeria graminis; Hordeum vulgare [Christensen 1998]
- buckwheat; Fagopyrum esculentum [Hrazdina 1987, Hrazdina 1986]
- carrot, ssp. sativa; Daucus carota [Hinderer 1986]
- carrot, var Kurdagosun; Daucus carota [Ozeki 1985]
- cultivar Donjin; Oryza sativa Japonica Group [Park 2020]
- cv. Apeldoorn; Tulipa hybrid cultivar [Sutfeld 1980, Sutfeld 1981, Sutfeld 1978]
- cv. Cabernet Sauvigon; Vitis vinifera [Tian 2008]
- cv. Royalty, raspberry; Rubus idaeus [Zheng 2001]
- cv. Ruby, gene CsCHS-bo; Citrus sinensis [Lu 2009]
- ecotype Col-O, gene CHS; Arabidopsis thaliana [Johansen 2008]
- labiatae; Scutellaria baicalensis [Morita 2000]
- oat; Avena sativa [Knogge 1986]
- parsley; Petroselinum crispum [Heller 1980, Kreuzaler 1979, Britsch 1985, Schuz 1983]
- recombinant enzyme; Scutellaria baicalensis [Abe 2004]
- ringworm bush; Senna alata [Samappito 2002]
- rye; Secale cereale [Peters 1988]
- soybean; Glycine max [Schröder 1990]
- spinach; Spinacia oleracea [Beerhues 1988]
- two distinct activity peaks during fruit ripening at early and late developmental stages; cv. Elsanta; Fragaria x ananassa [Halbwirth 2006]
- var. Regina; Gerbera hybrid cultivar [Helariutta 1996]
- walnut, Juglans nigra * Juglans regia; Juglans sp. [Claudot 1992]
- white mustard; Sinapis alba [Martin 1993, Tropf 1995]
- white-flowering mutant line 18; Matthiola incana [Hemleben 2004]
- A0A024CCD6 (Mengdie); Viola x wittrockiana [Li 2014]
- A0A096X8J8, A0A0A0P7Q3; Rheum australe [Pandith 2019]
- A0A0A0RBQ5; Plagiochasma appendiculatum [Yu 2015]
- A0A1B4XSV2, A0A1B4XSV4, A0A1B4XSV6; Carthamus tinctorius [Shinozaki 2016]
- A0A1D9C6D7; Gerbera hybrid cultivar [Kontturi 2017]
- A0A2U7PA96; Punica granatum [Kaur 2020]
- A0A482KFN1, A0A482KIB1, A0A482KMM8; Pohlia nutans [Yao 2019]
- A0A4P9D4C1, A0A4P9D4S8, A0A4P9D6S6 (A0A4P9D4C1: pecan; A0A4P9D4S8: pecan; A0A4P9D6S6: pecan); Carya illinoinensis [Zhang 2019]
- A0A6B7FGF3 (Patagonian hairgrass); Deschampsia antarctica [Cuadra 2020]
- A0A8T0PQ54 (Blackwell switchgrass); Panicum virgatum [Lewis 2024]
- C3RTM5 (cv. AC Barrie, AABBDD, chalcone synthase-like gene CHSL1); Triticum aestivum [Wu 2008]
- chs (B2NJ30) (MS-Gensuke and Uchiki-Gensuke); Raphanus sativus [Yang 2008]
- CHS (P13114); Arabidopsis thaliana [Dana 2006, Watkinson 2018]
- CHS (P13114) (ecotype Co-0); Arabidopsis thaliana [Zhang 2017]
- CHS (Q7Y1X9); Lupinus luteus [Narozna 2004]
- CHS1 (P24826); Glycine max [Waki 2024]
- chs1 (W8QI55); Phyllanthus emblica [Aiswarya 2016]
- CHS2 (P30074); Medicago sativa [Li 2009]
- CHS5 (Q45XN8), Q58G81, Q5PU46; Phalaenopsis hybrid cultivar [Han 2006]
- CHS6 (P30080); Glycine max [Lozovaya 2007]
- CHS6 (Q8L5L2), PKS1 (Q9AU11); Rubus idaeus [Guo 2017]
- CHS7 (P30081), Q84V87 (CHS7 (P30081): L. Merr. cv RCAT Angora (3150 CHU) and cv Harovinton (3100 CHU); Q84V87: L. Merr. cv RCAT Angora (3150 CHU) and cv Harovinton (3100 CHU)); Glycine max [Dhaubhadel 2007]
- chs_H1 (Q9FEY5); Humulus lupulus [Fuessy 2013]
- chs_H1-1539 (A0AMG7), chs_H1-132 (A0AMG8), chs_H1-211 (A0AMG9) (chs_H1-1539 (A0AMG7): chs_H1 variant, clone No. 1539; chs_H1-132 (A0AMG8): chs_H1 variant, clone No. 132; chs_H1-211 (A0AMG9): chs_H1 variant, clone No. 211); Humulus lupulus [Matousek 2006]
- G3FJ87; Freesia hybrid cultivar [Sun 2015]
- H9DV62; Polygonum cuspidatum [Shen 2016]
- ICHS1 (Q6X0M8); Glycine max [Kasai 2007]
- K9MUA0; Malus domestica [Stewart 2017]
- O22122, CHS-P (O48564), CHS-C (Q9LRB2) (O22122: CHS-A; CHS-P (O48564): CHS-B; CHS-C (Q9LRB2): CHS-C); Scutellaria baicalensis [Lei 2009]
- PHYPA_029015 (Q2VAZ3); Physcomitrium patens [Jiang 2006, Rahman 2012]
- PKS4 (B0LDU5), PKS5 (B0LDU6) (PKS4 (B0LDU5): cultivar: Royalty; PKS5 (B0LDU6): cultivar: Royalty); Rubus idaeus [Zheng 2008]
- Q06FE4; Pyrus communis [MacLean 2007]
- Q58G81 (cv. formosa); Phalaenopsis hybrid cultivar [Han 2005]
- Q9FUB7; Hypericum androsaemum [Jiang 2005]
- RpCHS (A9ZMJ2); Rhododendron x pulchrum [Nakatsuka 2008]
- V5M0E7; Phyllanthus emblica [Singh 2019]

Reaction and mechanism:
- 3 malonyl-CoA + 4-coumaroyl-CoA = 4 CoA + naringenin chalcone + 3 CO2 (reaction mechanism analysis by quantum mechanics calculations, overview. In loading step, only a tetrahedral intermediate is located without transition state. His303 acts as a H31 donor, but not a hydrogen bond donor, to stabilize the intermediate formation. In decarboxylation step, the reaction proceeds via a transition state and is sensitive to the environment. In elongation step, a tetrahedral transition state is located, structure-function analysis, overview); Medicago sativa [Li 2009]

Natural substrates and products:
- CHS function is an important regulatory point of substrate flow between the flavonoid and the phenylpropanoid pathways; Fragaria x ananassa [Lunkenbein 2006]
- GmIRCHS is the I gene that inhibits pigmentation over the entire seed coat, resulting in a uniform yellow color of mature harvested seeds; Glycine max [Kasai 2007]
- homozygous C2-Idf plants show no pigmentation. This allele also inhibits expression of functional C2 alleles in heterozygotes, producing a less pigmented condition instead of the normal deeply pigmented phenotype. The inhibitory effect of C2-Idf occurs through RNA silencing; Zea mays [Della Vedova 2005]
- induction of chalcone synthase and phenylalanine ammonia-lyase by salicylic acid and Colletotrichum lindemuthianum; Phaseolus vulgaris [Campos 2003]
- key enzyme of the flavonoid/anthocyanin biosynthesis pathway; Matthiola incana [Hemleben 2004]
- 3 malonyl-CoA + 4-coumaroyl-CoA -> 4 CoA + naringenin chalcone + 3 CO2; Vitis vinifera, Medicago sativa, Malus domestica, Pohlia nutans, Carya illinoinensis, Arabidopsis thaliana, Gossypium hirsutum, Polygonum cuspidatum, Hypericum perforatum, Syringa oblata, Zea mays, Phyllanthus emblica, Glycine max, Antirrhinum majus, Carthamus tinctorius, Oryza sativa Japonica Group, Panicum virgatum [Tian 2008, Li 2009, Stewart 2017, Yao 2019, Zhang 2019, Lei 2018, Shen 2016, Belkheir 2016, Wang 2017, Han 2016, Singh 2019, Waki 2020, Shinozaki 2016, Watkinson 2018, Zhang 2017, Waki 2024, Park 2020, Lewis 2024]
- 3 malonyl-CoA + 4-coumaroyl-CoA -> 4 CoA + naringenin chalcone + 3 CO2 (100% activity); Rheum australe [Pandith 2019]
- 3 malonyl-CoA + 4-hydroxycinnamoyl-CoA -> 4 CoA + naringenin chalcone (the enzyme catalyzes the condensation of 4-hydroxycinnamoyl-CoA and three malonyl-CoA molecules to form the chalcone derivative, naringenin chalcone, which is the first committed step in the phenylpropanoid pathway of plants, leading to the biosynthesis of flavonoids, isoflavonoids, and anthocyanins); Citrus sinensis [Lu 2009]
- 3 malonyl-CoA + benzoyl-CoA -> 4 CoA + 2,4,6-trihydroxybenzophenone + 3 CO2; Malus domestica [Stewart 2017]
- 4-coumaroyl-CoA + 3 malonyl-CoA -> naringenin chalcone + 4 CoA + 3 CO2; Daucus carota, Arabidopsis thaliana, Fagopyrum esculentum, Petroselinum crispum, Xanthisma gracile [Hinderer 1986, Schröder 1990, Hrazdina 1986, Hinderer 1985, Schuz 1983, Saleh 1978]
- 4-coumaroyl-CoA + 3 malonyl-CoA -> naringenin chalcone + 4 CoA + 3 CO2 (first step in flavonoid biosynthesis in plants); Avena sativa [Knogge 1986]
- 4-coumaroyl-CoA + 3 malonyl-CoA -> naringenin chalcone + 4 CoA + 3 CO2 (key enzyme in flavonoid synthesis); Glycyrrhiza echinata [Ayabe 1988]
- 4-coumaroyl-CoA + 3 malonyl-CoA -> naringenin chalcone + 4 CoA + 3 CO2 (key enzyme in prenylflavonoid biosynthesis); Humulus lupulus [Novak 2006]
- caffeoyl-CoA + 3 malonyl-CoA -> eriodictyol + 4 CoA + 3 CO2; Xanthisma gracile [Saleh 1978]

References:
[Ayabe 1988] Ayabe, S.; Udagawa, A.; Furuya, T. NAD(P)H-dependent 6-deoxychalcone synthase activity in Glycyrrhiza echinata cells induced by yeast extract (1988), Arch. Biochem. Biophys., 261, 458-462.
[Cain 1997] Cain, C.C.; Saslowsky, D.E.; Walker, R.A.; Shirley, B.W. Expression of chalcone synthase and chalcone isomerase proteins in Arabidopsis seedlings (1997), Plant Mol. Biol., 35, 377-381.
[Hinderer 1986] Hinderer, W.; Seitz, H.U. In vitro inhibition of carrot chalcone synthase by 3'-nucleotidase: the role of the 3-phosphate group of malonyl-coenzyme A in flavonoid biosynthesis (1986), Arch. Biochem. Biophys., 246, 217-224.
[Lukacin 2001] Lukacin, R.; Schreiner, S.; Matern, U. Transformation of acridone synthase to chalcone synthase (2001), FEBS Lett., 508, 413-417.
[Heller 1980] Heller, W.; Hahlbrock, K. Highly purified flavanone synthase from parsley catalyzes the formation of naringenin chalcone (1980), Arch. Biochem. Biophys., 200, 617-619.
[Welle 1988] Welle, R.; Grisebach, H. Isolation of a novel NADPH-dependent reductase which coacts with chalcone synthase in the biosynthesis of 6'-deoxychalcone (1988), FEBS Lett., 236, 221-225.
[Kreuzaler 1979] Kreuzaler, F.; Ragg, H.; Heller, W.; Tesch, R.; Witt, I.; Hammer, D.; Hahlbrock, K. Flavanone synthase from Petroselinum hortense. Molecular weight, subunit composition, size of messenger RNA, and absence of pantetheinyl residue (1979), Eur. J. Biochem., 99, 89-96.
[Schröder 1990] Schröder, J.; Schröder, G. Stilbene and chalcone synthases: Related enzymes with key functions in plant-specific pathways (1990), Z. Naturforsch. C, 45c, 1-8.
[Claudot 1992] Claudot, A.C.; Drouet, A. Preparation and assay of chalcone synthase from walnut tree tissue (1992), Phytochemistry, 31, 3377-3380.
[Lanz 1991] Lanz, T.; Tropf, S.; Marner, F.J.; Schröder, J.; Schröder, G. The role of cysteines in polyketide synthases. Site-directed mutagenesis of resveratrol and chalcone synthases, two key enzymes in different plant-specific pathways (1991), J. Biol. Chem., 266, 9971-9976.
[Peters 1988] Peters, A.; Schneider-Poetsch, H.A.W.; Schwarz, H.; Weissenböck, G. Biochemical and immunological characterization of chalcone synthase from rye leaves (1988), J. Plant Physiol., 133, 178-182.
[Beerhues 1988] Beerhues, L.; Wiermann, R. Chalcone synthases from spinach (Spinacia oleracea L.). I. Purification, peptide patterns, and immunological properties of different forms (1988), Planta, 173, 532-543.
[Hrazdina 1987] Hrazdina, G.; Zobel, A.M.; Hoch, H.C. Biochemical, immunological, and immunocytochemical evidence for the association of chalcone synthase with endoplasmic reticulum membranes (1987), Proc. Natl. Acad. Sci. USA, 84, 8966-8970.
[Welle 1987] Welle, R.; Grisebach, H. Purification and properties of chalcone synthase from cell suspension cultures of soybean (1987), Z. Naturforsch. C, 42c, 1200-1206.
[Hrazdina 1986] Hrazdina, G.; Lifson, E.; Weeden, N.F. Isolation and characterization of buckwheat (Fagopyrum esculentum M.) chalcone synthase and its polyclonal antibodies (1986), Arch. Biochem. Biophys., 247, 414-419.
[Knogge 1986] Knogge, W.; Schmelzer, E.; Weissenböck, G. The role of chalcone synthase in the regulation of flavonoid biosynthesis in developing oat primary leaves (1986), Arch. Biochem. Biophys., 250, 364-372.
[Hinderer 1985] Hinderer, W.; Seitz, H.U. Chalcone synthase from cell suspension cultures of Daucus carota L (1985), Arch. Biochem. Biophys., 240, 265-272.
[Ozeki 1985] Ozeki, Y.; Sakano, K.; Komamine, A.; Tanaka, Y.; Noguchi, H.; Sankawa, U.; Suzuki, T. Purification and some properties of chalcone synthase from a carrot suspension culture induced for anthocyanin synthesis and preparation of its specific antiserum (1985), J. Biochem., 98, 9-17.
[Britsch 1985] Britsch, L.; Grisebach, H. Improved preparation and assay of chalcone synthase (1985), Phytochemistry, 24, 1975-1976.
[Whitehead 1983] Whitehead, I.M.; Dixon, R.A. Chalcone synthase from cell suspension cultures of phaseolus vulgaris L. (1983), Biochim. Biophys. Acta, 747, 298-303.
[Schuz 1983] Schuz, R.; Heller, W.; Hahlbrock, K. Substrate specificity of chalcone synthase from Petroselinum hortense. Formation of phloroglucinol derivatives from aliphatic substrates (1983), J. Biol. Chem., 258, 6730-6734.
[Sutfeld 1980] Sutfeld, R.; Wiermann, R. Chalcone synthesis with enzyme extracts from tulip anther tapetum using a biphasic enzyme assay (1980), Arch. Biochem. Biophys., 201, 64-72.
[Sutfeld 1981] Sutfeld, R.; Wiermann, R. Purification of chalcone synthase from tulip anthers and comparison with the synthase from cosmos petals (1981), Z. Naturforsch. C, 36c, 30-34.
[Saleh 1978] Saleh, N.A.M.; Fritsch, H.; Kreuzaler, F.; Grisebach, H. Flavanone synthase from cell suspension cultures of Haplopappus gracilis and comparison with the synthase from parsely (1978), Phytochemistry, 17, 183-186.
[Sutfeld 1978] Sutfeld, R.; Kehrel, B.; Wiermann, R. Characterization and development and localization of Flavanone synthase in tulip anthers (1978), Z. Naturforsch. C, 33c, 841-846.
[Christensen 1998] Christensen, A.B.; Gregersen, P.L.; Schroder, J.; Collinge, D.B. A chalcone synthase with an unusual substrate preference is expressed in barley leaves in response to UV light and pathogen attack (1998), Plant Mol. Biol., 37, 849-857.
[Helariutta 1996] Helariutta, Y.; Kotilainen, M.; Elomaa, P.; Kalkkinen, N.; Bremer, K.; Teeri, T.H.; Albert, V.A. Duplication and functional divergence in the chalcone synthase gene family of Asteraceae: Evolution with substrate change and catalytic simplification (1996), Proc. Natl. Acad. Sci. USA, 93, 9033-9038.
[Jez 2000] Jez, J.M.; Noel, J.P. Mechanism of chalcone synthase: pKa of the catalytic cysteine and the role of the conserved histidine in a plant polyketide synthase (2000), J. Biol. Chem., 275, 39640-39646.
[Martin 1993] Martin, C.R. Structure, function, and regulation of the chalcone synthase (1993), Int. Rev. Cytol., 147, 233-284.
[Morita 2000] Morita, H.; Takahashi, Y.; Noguchi, H.; Abe, I. Enzymatic Formation of Unnatural Aromatic Polyketides by Chalcone Synthase (2000), Biochem. Biophys. Res. Commun., 279, 190-195.
[Samappito 2002] Samappito, S.; Page, J.; Schmidt, J.; De-Eknamkul, W.; Kutchan, T.M. Molecular characterization of root-specific chalcone synthases from Cassia alata (2002), Planta, 216, 64-71.
[Suh 2000] Suh, D.Y.; Kagami, J.; Fukuma, K.; Sankawa, U. Evidence for catalytic cysteine-histidine dyad in chalcone synthase (2000), Biochem. Biophys. Res. Commun., 275, 725-730.
[Tropf 1995] Tropf, S.; Kaercher, B.; Schroeder, G.; Schroeder, J. Reaction mechanisms of homodimeric plant polyketide synthases (stilbene and chalcone synthase). A single active site for the condensing reaction is sufficient for synthesis of stilbenes, chalcones, and 6'-deoxychalcones (1995), J. Biol. Chem., 270, 7922-7928.
[Yamaguchi 1999] Yamaguchi, T.; Kurosaki, F.; Suh, D.Y.; Sankawa, U.; Nishioka, M.; Akiyama, T.; Shibuya, M.; Ebizuka, Y. Cross-reaction of chalcone synthase and stilbene synthase overexpressed in Escherichia coli (1999), FEBS Lett., 460, 457-461.
[Zheng 2001] Zheng, D.; Schroder, G.; Schroder, J.; Hrazdina, G. Molecular and biochemical characterization of three aromatic polyketide synthase genes from Rubus idaeus (2001), Plant Mol. Biol., 46, 1-15.
[Liu 2003] Liu, B.; Falkenstein-Paul, H.; Schmidt, W.; Beerhues, L. Benzophenone synthase and chalcone synthase from Hypericum androsaemum cell cultures: cDNA cloning, functional expression, and site-directed mutagenesis of two polyketide synthases (2003), Plant J., 34, 847-855.
[Jiang 2005] Jiang, H.; Wood, K.V.; Morgan, J.A. Metabolic engineering of the phenylpropanoid pathway in Saccharomyces cerevisiae (2005), Appl. Environ. Microbiol., 71, 2962-2969.
[Campos 2003] Campos, A.D.; Ferreira, A.G.; Hampe, M.M.V.; Antunes, I.F.; Brancao, N.; Silveira, E.P.; Da Silva, J.B.; Osorio, V.A. Induction of chalcone synthase and phenylalanine ammonia-lyase by salicylic acid and Colletotrichum lindemuthianum in common bean (2003), Braz. J. Plant Physiol., 15, 129-134.
[Abe 2003] Abe, I.; Takahashi, Y.; Lou, W.; Noguchi, H. Enzymatic formation of unnatural novel polyketides from alternate starter and nonphysiological extension substrate by chalcone synthase (2003), Org. Lett., 5, 1277-1280.
[Abe 2004] Abe, I.; Watanabe, T.; Noguchi, H. Enzymatic formation of long-chain polyketide pyrones by plant type III polyketide synthases (2004), Phytochemistry, 65, 2447-2453.
[Hemleben 2004] Hemleben, V.; Dressel, A.; Epping, B.; Lukacin, R.; Martens, S.; Austin, M. Characterization and structural features of a chalcone synthase mutation in a white-flowering line of Matthiola incana R. Br. (Brassicaceae) (2004), Plant Mol. Biol., 55, 455-465.
[Chen 2004] Chen, J.C.; Jiang, C.Z.; Gookin, T.E.; Hunter, D.A.; Clark, D.G.; Reid, M.S. Chalcone synthase as a reporter in virus-induced gene silencing studies of flower senescence (2004), Plant Mol. Biol., 55, 521-530.
[Miyahisa 2006] Miyahisa, I.; Funa, N.; Ohnishi, Y.; Martens, S.; Moriguchi, T.; Horinouchi, S. Combinatorial biosynthesis of flavones and flavonols in Escherichia coli (2006), Appl. Microbiol. Biotechnol., 71, 53-58.
[Novak 2006] Novak, P.; Krofta, K.; Matousek, J. Chalcone synthase homologues from Humulus lupulus: some enzymatic properties and expression (2006), Biol. Plant., 50, 48-54.
[Han 2006] Han, Y.Y.; Ming, F.; Wang, W.; Wang, J.W.; Ye, M.M.; Shen, D.L. Molecular evolution and functional specialization of chalcone synthase superfamily from Phalaenopsis orchid (2006), Genetica, 128, 429-438.
[Della Vedova 2005] Della Vedova, C.B.; Lorbiecke, R.; Kirsch, H.; Schulte, M.B.; Scheets, K.; Borchert, L.M.; Scheffler, B.E.; Wienand, U.; Cone, K.C.; Birchler, J.A. The dominant inhibitory chalcone synthase allele C2-Idf (inhibitor diffuse) from Zea mays (L.) acts via an endogenous RNA silencing mechanism (2005), Genetics, 170, 1989-2002.
[Halbwirth 2006] Halbwirth, H.; Puhl, I.; Haas, U.; Jezik, K.; Treutter, D.; Stich, K. Two-phase flavonoid formation in developing strawberry (Fragaria x ananassa) fruit (2006), J. Agric. Food Chem., 54, 1479-1485.
[Lunkenbein 2006] Lunkenbein, S.; Coiner, H.; de Vos, C.H.; Schaart, J.G.; Boone, M.J.; Krens, F.A.; Schwab, W.; Salentijn, E.M. Molecular characterization of a stable antisense chalcone synthase phenotype in strawberry (Fragaria x ananassa) (2006), J. Agric. Food Chem., 54, 2145-2153.
[Matousek 2006] Matousek, J.; Vrba, L.; Skopek, J.; Orctova, L.; Pesina, K.; Heyerick, A.; Baulcombe, D.; De Keukeleire, D. Sequence analysis of a "true" chalcone synthase (chs_H1) oligofamily from hop (Humulus lupulus L.) and PAP1 activation of chs_H1 in heterologous systems (2006), J. Agric. Food Chem., 54, 7606-7615.
[Dana 2006] Dana, C.D.; Bevan, D.R.; Winkel, B.S. Molecular modeling of the effects of mutant alleles on chalcone synthase protein structure (2006), J. Mol. Model., 12, 905-914.
[Abe 2006] Abe, I.; Watanabe, T.; Morita, H.; Kohno, T.; Noguchi, H. Engineered biosynthesis of plant polyketides: manipulation of chalcone synthase (2006), Org. Lett., 8, 499-502.
[Jiang 2006] Jiang, C.; Schommer, C.K.; Kim, S.Y.; Suh, D.Y. Cloning and characterization of chalcone synthase from the moss, Physcomitrella patens (2006), Phytochemistry, 67, 2531-2540.
[Han 2005] Han, Y.; Feng, M.; Wang, J.; Ye, M.; Shen, D. A novel chalcone synthase gene from Phalaenopsis orchid that alters floral morphology in transgenic tobacco plants (2005), Plant Mol. Biol. Rep., 23, 193a-193m.
[Dhaubhadel 2007] Dhaubhadel, S.; Gijzen, M.; Moy, P.; Farhangkhoee, M. Transcriptome analysis reveals a critical role of CHS7 and CHS8 genes for isoflavonoid synthesis in soybean seeds (2007), Plant Physiol., 143, 326-338.
[Lozovaya 2007] Lozovaya, V.V.; Lygin, A.V.; Zernova, O.V.; Ulanov, A.V.; Li, S.; Hartman, G.L.; Widholm, J.M. Modification of phenolic metabolism in soybean hairy roots through down regulation of chalcone synthase or isoflavone synthase (2007), Planta, 225, 665-679.
[Yang 2008] Yang, S.; Terachi, T.; Yamagishi, H. Inhibition of chalcone synthase expression in anthers of Raphanus sativus with Ogura male sterile cytoplasm (2008), Ann. Bot., 102, 483-489.
[Zheng 2008] Zheng, D.; Hrazdina, G. Molecular and biochemical characterization of benzalacetone synthase and chalcone synthase genes and their proteins from raspberry (Rubus idaeus L.) (2008), Arch. Biochem. Biophys., 470, 139-145.
[Kasai 2007] Kasai, A.; Kasai, K.; Yumoto, S.; Senda, M. Structural features of GmIRCHS, candidate of the I gene inhibiting seed coat pigmentation in soybean: implications for inducing endogenous RNA silencing of chalcone synthase genes (2007), Plant Mol. Biol., 64, 467-479.
[MacLean 2007] MacLean, D.D.; Murr, D.P.; DeEll, J.R.; Mackay, A.B.; Kupferman, E.M. Inhibition of PAL, CHS, and ERS1 in red dAnjou pear (Pyrus communis L.) by 1-MCP (2007), Postharvest Biol. Technol., 45, 46-55.
[Wang 2009] Wang, L.; Li, X.; Zhao, Q.; Jing, S.; Chen, S.; Yuan, H. Identification of genes induced in response to low-temperature treatment in tea leaves (2009), Plant Mol. Biol. Rep., 27, 257-265.
[Nakatsuka 2008] Nakatsuka, A.; Mizuta, D.; Kii, Y.; Miyajima, I.; Kobayashi, N. Isolation and expression analysis of flavonoid biosynthesis genes in evergreen azalea (2008), Sci. Hortic., 118, 314-320.
[Jaakola 2008] Jaakola, L.; Koskimäki, J.; Riihinen, K.; Tolvanen, A.; Hohtola, A. Effect of wounding on chalcone synthase and pathogenesis related PR-10 gene expression and content of phenolic compounds in bilberry leaves (2008), Biol. Plant., 52, 391-395.
[Jiang 2008] Jiang, M.; Cao, J. Sequence variation of chalcone synthase gene in a spontaneous white-flower mutant of Chinese cabbage-pak-choi (2008), Mol. Biol. Rep., 35, 507-512.
[Lu 2009] Lu, X.; Zhou, W.; Gao, F. Cloning, characterization and localization of CHS gene from blood orange, Citrus sinensis (L.) Osbeck cv. Ruby (2009), Mol. Biol. Rep., 36, 1983-1990.
[Lei 2009] Lei, W.; Sun, M.; Luo, K.; Shui, X.; Sun, Y.; Tang, S. Compute simulation to characterize structure and function of chalcone synthase from Scutellaria baicalensis Georgi (2009), Mol. Biol., 43, 1008-1013.
[Wu 2008] Wu, S.; OLeary, S.J.; Gleddie, S.; Eudes, F.; Laroche, A.; Robert, L.S. A chalcone synthase-like gene is highly expressed in the tapetum of both wheat (Triticum aestivum L.) and triticale (x Triticosecale Wittmack) (2008), Plant Cell Rep., 27, 1441-1449.
[Johansen 2008] Johansen, W.; Wilson, R.C. Viral suppressor proteins show varying abilities and effectiveness to suppress transgene-induced post-transcriptional gene silencing of endogenous chalcone synthase in transgenic Arabidopsis (2008), Plant Cell Rep., 27, 911-921.
[Tian 2008] Tian, L.; Wan, S.; Pan, Q.; Zheng, Y.; Huang, W. A novel plastid localization of chalcone synthase in developing grape berry (2008), Plant Sci., 175, 431-436.
[Li 2009] Li, D.; Zheng, Q.; Zhang, H. A quantum mechanics study on the reaction mechanism of chalcone formation from p-coumaroyl-CoA and malonyl-CoA catalyzed by chalcone synthase (2009), Theoret. Chem. Accounts, 122, 157-166.
[Rahman 2012] Rahman, R.N.; Zakaria, I.I.; Salleh, A.B.; Basri, M. Enzymatic properties and mutational studies of chalcone synthase from Physcomitrella patens (2012), Int. J. Mol. Sci., 13, 9673-9691.
[Hatayama 2010] Hatayama, M.; Unno, H.; Kusunoki, M.; Takahashi, S.; Nishino, T.; Nakayama, T. Production of tetraketide lactones by mutated Antirrhinum majus chalcone synthases (AmCHS1) (2010), J. Biosci. Bioeng., 110, 158-164.
[Cheniany 2012] Cheniany, M.; Ebrahimzadeh, H.; Masoudi-nejad, A. Expression of chalcone synthase influences flavonoid content and frequency of rhizogenesis in microshoots of Juglans regia L (2012), Plant Cell, 109, 51-59.
[Fuessy 2013] Fuessy, Z.; Patzak, J.; Stehlik, J.; Matousek, J. Imbalance in expression of hop (Humulus lupulus) chalcone synthase H1 and its regulators during hop stunt viroid pathogenesis (2013), J. Plant Physiol., 170, 688-695.
[Yu 2015] Yu, H.N.; Wang, L.; Sun, B.; Gao, S.; Cheng, A.X.; Lou, H.X. Functional characterization of a chalcone synthase from the liverwort Plagiochasma appendiculatum (2015), Plant Cell Rep., 34, 233-245.
[Sun 2015] Sun, W.; Meng, X.; Liang, L.; Jiang, W.; Huang, Y.; He, J.; Hu, H.; Almqvist, J.; Gao, X.; Wang, L. Molecular and biochemical analysis of chalcone synthase from Freesia hybrid in flavonoid biosynthetic pathway (2015), PLoS ONE, 10, e0119054.
[Li 2014] Li, Q.; Wang, J.; Sun, H.Y.; Shang, X. Flower color patterning in pansy (Viola x wittrockiana Gams.) is caused by the differential expression of three genes from the anthocyanin pathway in acyanic and cyanic flower areas (2014), Plant Physiol. Biochem., 84, 134-141 .
[Narozna 2004] Narozna, D.; Pas, J.; Schneider, J.; Madrzak, C.J. Two sequences encoding chalcone synthase in yellow lupin (Lupinus luteus l.) may have evolved by gene duplication (2004), Cell. Mol. Biol. Lett., 9, 95-105 .
[Stewart 2017] Stewart, C.; Woods, K.; Macias, G.; Allan, A.C.; Hellens, R.P.; Noel, J.P. Molecular architectures of benzoic acid-specific type III polyketide synthases (2017), Acta Crystallogr. Sect. D, 73, 1007-1019 .
[Yao 2019] Yao, X.; Wang, T.; Wang, H.; Liu, H.; Liu, S.; Zhao, Q.; Chen, K.; Zhang, P. Identification, characterization and expression analysis of the chalcone synthase family in the Antarctic moss Pohlia nutans (2019), Antarct. Sci., 31, 23-33 .
[Zhang 2019] Zhang, C.; Yao, X.; Ren, H.; Wang, K.; Chang, J. Isolation and Characterization of three chalcone synthase genes in pecan (Carya illinoinensis) (2019), Biomolecules, 9, 236 .
[Lei 2018] Lei, K.; Zhang, L.; Du, X.; An, Y.; Chang, G.; An, G. A chalcone synthase controls the verticillium disease resistance response in both Arabidopsis thaliana and cotton (2018), Eur. J. Plant Pathol., 152, 769-781 .
[Shen 2016] Shen, Y.; Li, X.; Chai, T.; Wang, H. Outer-sphere residues influence the catalytic activity of a chalcone synthase from Polygonum cuspidatum (2016), FEBS Open Bio, 6, 610-618 .
[Belkheir 2016] Belkheir, A.K.; Gaid, M.; Liu, B.; Haensch, R.; Beerhues, L. Benzophenone synthase and chalcone synthase accumulate in the mesophyll of Hypericum perforatum leaves at different developmental stages (2016), Front. Plant Sci., 7, 921 .
[Wang 2017] Wang, Y.; Dou, Y.; Wang, R.; Guan, X.; Hu, Z.; Zheng, J. Molecular characterization and functional analysis of chalcone synthase from Syringa oblata Lindl. in the flavonoid biosynthetic pathway (2017), Gene, 635, 16-23 .
[Han 2016] Han, Y.; Ding, T.; Su, B.; Jiang, H. Genome-wide identification, characterization and expression analysis of the chalcone synthase family in maize (2016), Int. J. Mol. Sci., 17, 161 .
[Guo 2017] Guo, H.; Yang, Y.; Ma, Y.; Liu, W.; Feng, J.; Luo, Z.; Lu, H.; Liu, C.; Yang, M.; Wang, Y.; Ma, L. A bifunctional type III polyketide synthase from raspberry (Rubus idaeus L.) with both chalcone synthase and benzalacetone synthase activity (2017), J. Plant Biochem. Biotechnol., 26, 80-90 .
[Singh 2019] Singh, K.; Kumar, A.; Kajal, M.; Singh, B. Characterization and expression analysis of chalcone synthase and chalcone isomerase genes in Phyllanthus emblica (L.) (2019), J. Plant Biochem. Biotechnol., 28, 105-113 .
[Waki 2020] Waki, T.; Mameda, R.; Nakano, T.; Yamada, S.; Terashita, M.; Ito, K.; Tenma, N.; Li, Y.; Fujino, N.; Uno, K.; Yamashita, S.; Aoki, Y.; Denessiouk, K.; Kawai, Y.; Sugawara, S.; Saito, K.; Yonekura-Sakakibara, K.; Morita, Y.; Hoshino, A.; Takahashi, S.; Nakayama, T. A conserved strategy of chalcone isomerase-like protein to rectify promiscuous chalcone synthase specificity (2020), Nat. Commun., 11, 870 .
[Shinozaki 2016] Shinozaki, J.; Kenmoku, H.; Nihei, K.; Masuda, K.; Noji, M.; Konno, K.; Asakawa, Y.; Kazuma, K. Cloning and functional analysis of three chalcone synthases from the flowers of safflowers Carthamus tinctorius (2016), Nat. Prod. Commun., 11, 787-790 .
[Watkinson 2018] Watkinson, J.I.; Bowerman, P.A.; Crosby, K.C.; Hildreth, S.B.; Helm, R.F.; Winkel, B.S.J. Identification of MOS9 as an interaction partner for chalcone synthase in the nucleus (2018), PeerJ, 6, e5598 .
[Kontturi 2017] Kontturi, J.; Osama, R.; Deng, X.; Bashandy, H.; Albert, V.A.; Teeri, T.H. Functional characterization and expression of GASCL1 and GASCL2, two anther-specific chalcone synthase like enzymes from Gerbera hybrida (2017), Phytochemistry, 134, 38-45 .
[Cuadra 2020] Cuadra, P.; Guajardo, J.; Carrasco-Orellana, C.; Stappung, Y.; Fajardo, V.; Herrera, R. Differential expression after UV-B radiation and characterization of chalcone synthase from the Patagonian hairgrass Deschampsia antarctica (2020), Phytochemistry, 169, 112179 .
[Zhang 2017] Zhang, X.; Abrahan, C.; Colquhoun, T.A.; Liu, C.J. A proteolytic regulator controlling chalcone synthase stability and flavonoid biosynthesis in Arabidopsis (2017), Plant Cell, 29, 1157-1174 .
[Aiswarya 2016] Aiswarya, G.; Mallika, V.; Mur, L.A.; Soniya, E.V. Ectopic expression and functional characterization of type III polyketide synthase mutants from Emblica officinalis Gaertn (2016), Plant Cell Rep., 35, 2077-2090 .
[Girija 2017] Girija, A.; Devakumar, L.; Vijayanathan, M.; Vasudevan, S. Nitric oxide as a bioactive molecule in the regulation of chalcone synthase during jasmonic acid mediated defense signaling in ginger (2017), Plant Cell Tissue Organ Cult., 128, 715-721 .
[Wang 2016] Wang, H.; Wang, W.; Zhan, J.; Yan, A.; Sun, L.; Zhang, G.; Wang, X.; Ren, J.; Huang, W.; Xu, H. The accumulation and localization of chalcone synthase in grapevine (Vitis vinifera L.) (2016), Plant Physiol. Biochem., 106, 165-176 .
[Pandith 2019] Pandith, S.A.; Ramazan, S.; Khan, M.I.; Reshi, Z.A.; Shah, M.A. Chalcone synthases (CHSs) the symbolic type III polyketide synthases (2019), Planta, 251, 15 .
[Wani 2017] Wani, T.A.; Pandith, S.A.; Gupta, A.P.; Chandra, S.; Sharma, N.; Lattoo, S.K. Molecular and functional characterization of two isoforms of chalcone synthase and their expression analysis in relation to flavonoid constituents in Grewia asiatica L. (2017), PLoS ONE, 12, e0179155 .
[Sanmugavelan 2018] Sanmugavelan, R.; Teoh, T.C.; Roslan, N.; Mohamed, Z. In vitro and in silico studies of chalcone synthase variant 2 in Boesenbergia rotunda and its substrate specificity (2018), Turk. J. Biol., 42, 213-223 .
[Kaur 2020] Kaur, R.; Aslam, L.; Kapoor, N.; Mahajan, R. Identification and comparative expression analysis of chalcone synthase, flavanone 3-hydroxylase and dihydroflavonol 4-reductase genes in wild pomegranate (Punica granatum L.) organs (2020), Rev. Bras. Bot., 43, 883-896 .
[Waki 2024] Waki, T.; Imaizumi, R.; Uno, K.; Doi, Y.; Tsunashima, M.; Yamada, S.; Mameda, R.; Nakata, S.; Yanai, T.; Takeshita, K.; Sakai, N.; Kataoka, K.; Yamamoto, M.; Takahashi, S.; Nakayama, T.; Yamashita, S. Structural insights into catalytic promiscuity of chalcone synthase from Glycine max (L.) Merr. Coenzyme A-induced alteration of product specificity (2024), Biochem. Biophys. Res. Commun., 718, 150080.
[Park 2020] Park, H.L.; Yoo, Y.; Bhoo, S.H.; Lee, T.H.; Lee, S.W.; Cho, M.H. Two chalcone synthase isozymes participate redundantly in UV-induced sakuranetin synthesis in rice (2020), Int. J. Mol. Sci., 21, 3777.
[Lewis 2024] Lewis, J.A.; Jacobo, E.P.; Palmer, N.; Vermerris, W.; Sattler, S.E.; Brozik, J.A.; Sarath, G.; Kang, C. Structural and interactional analysis of the flavonoid pathway proteins chalcone synthase, chalcone isomerase and chalcone isomerase-like protein (2024), Int. J. Mol. Sci., 25, 5651.